HSP90AB1: pathway-derived functional interactions
Reactome functional interaction network. Organism: Homo sapiens.

- HSP90AB1 acts on [activation] CD9, HBEGF.
- HSP90AB1 acts on [catalysis, same complex, shared input] ESR1.
- HSP90AB1 acts on [catalysis] RHOBTB2.
- HSP90AB1 is acted on by [activation] ACTR10, ACTR1A, CAPZA1, CAPZA2, CAPZA3, CAPZB, DCTN1, DCTN2, DCTN3, DCTN4, DCTN5, DCTN6, DYNC1H1, DYNC1I1, DYNC1I2, DYNC1LI1, DYNC1LI2, DYNLL1, DYNLL2, SRC.
- HSP90AB1 is acted on by [catalysis] MAPK1, MAPK3.
- HSP90AB1 is acted on by [expression control, same complex, shared input] HSF1.
- HSP90AB1 is acted on by [expression control] BCL3, EP300, JUN, JUND, MYC, PPARGC1A, SIN3A, SMARCA4, SMARCB1, STAT3, TAF1, TP53.
- HSP90AB1 is functionally linked, without direction, to [same complex, shared input] AR, ARL13B, CDKN1A, CETN1, CFTR, FKBP4, FKBP5, FKBPL, GTSE1, HBB, HDAC6, HSPA1B, HSPA8, IFT88, IRF3, LAMP2, LIMK1, MAVS, NLRP3, NOS3, NR3C1, NR3C2, PARK7, PCNT, PGR, PLIN2, PLIN3, PTGES3, RNASE1, RPS27A, STIP1, SUGT1, TBK1, UBA52, UBB, UBC.
- HSP90AB1 is functionally linked, without direction, to [same complex] AHR, AIP, CDC37, ESR2, PPID, VCP.
- HSP90AB1 is functionally linked, without direction, to [same reaction, shared input] HSP90AA1.
- HSP90AB1 is functionally linked, without direction, to [same reaction] TXNRD1.
- HSP90AB1 is functionally linked, without direction, to [shared input] APP, DNAJA1, DNAJA2, DNAJA4.
- HSP90AB1 is inhibited by (-) [inhibition, same complex, shared input] TOMM70.